Pathway: LPS lipid A biosynthesis
Organism: Escherichia coli (strain K12 / DH10B)

Class: Bacterial outer membrane biogenesis

Member: Bifunctional protein GlmU, gene glmU (ECDH10B_3917), UniProt B1X9V8, EC 2.7.7.23, 2.3.1.157
  alpha-D-glucosamine 1-phosphate + acetyl-CoA = N-acetyl-alpha-D-glucosamine 1-phosphate + CoA + H(+) [RHEA:13725]
  N-acetyl-alpha-D-glucosamine 1-phosphate + UTP + H(+) = UDP-N-acetyl-alpha-D-glucosamine + diphosphate [RHEA:13509]
  Cofactors: Mg(2+)
  Location: Cytoplasm
  Evidence for the pathway: by sequence model
